4-Chloromercuribenzenesulfonate
Oryctolagus cuniculus, Comparative Toxicogenomics Database, MeSH D002731

4-Chloromercuribenzenesulfonate results in increased activity of protein:
- AKR1B10 (PMID 23261715)

Interactions in context:
- 4-Chloromercuribenzenesulfonate inhibits the reaction [[PYGM protein results in increased reduction of sodium arsenate] which results in increased chemical synthesis of arsenite] (PMID 17693424)
- Adenosine Monophosphate inhibits the reaction [4-Chloromercuribenzenesulfonate inhibits the reaction [[PYGM protein results in increased reduction of sodium arsenate] which results in increased chemical synthesis of arsenite]] (PMID 17693424)
